Curated model of A. baumannii ATCC 19606 (BioModels MODEL2406250008): AC_transport
Organism: Acinetobacter baumannii ATCC 19606 = CIP 70.34 = JCM 6841
1 reaction and 3 genes.

reaction | equation | compartment | EC | gene rule | PMID
R914: Acetate:proton symporter | External Acetate [extracellular] + External H+ [extracellular] <-> Acetate [cytoplasm] + H+ [cytoplasm] | several | - | (PROKKA_01199 and PROKKA_01198) or PROKKA_03730 | -